Automatic matches of the figure's words to Homo sapiens gene names (unchecked): FAS, PC, C3

Caption: Current understanding of the pathways of fatty acid synthesis which are known to occur within the Brassicaceae. Dashed lines indicate multistep pathways, while shaded boxes indicate inferred steps. The capital letters in parentheses indicate the potential pathways by which triacylglycerols can be produced following ACP synthesis within the plastid. These letters are used to differentiate these pathways (A–H) as described within this article. Suffix annotations in parentheses after enzyme name have been added to simplify description of these enzymes within this article. ACCase, Acetyl-CoA carboxylase; FA, fatty acid; FAS, fatty acid synthase; FAT, fatty ACP thioesterase; DES, desaturase; ACS, acyl-CoA synthetase; MC, medium chain; AT, various acyl transferases; PC, phosphatidylcholine; TAG, triacylglycerol. Within the plastid, fatty acids are synthesized de novo from acetyl-CoA in a series of condensation and elongation reactions to form a pool of mostly 16:0- and 18:0-acyl chains linked to ACP, of which a portion are desaturated to monounsaturated acyl-ACPs. These acyl-ACPs are cleaved by specific thioesterases to free fatty acids and then converted to acyl-CoAs by acyl-CoA synthetases at or near the outer plastid envelope, so as to be available for passage to the cytoplasm (). Export to the cytoplasm, or entry to the eukaryotic pathway, diverts acyl chains away from membrane lipid synthesis in the plastid (the prokaryotic pathway) and makes them available for incorporation into triacylglycerols. Within the cytosol (primarily endoplasmic reticulum) further modification of the acyl chains occurs through the complex interaction of desaturation, elongation, and phospholipid/acyl-CoA exchange mechanisms. The extra carbon required for acyl chain elongation commonly observed in the Brassicaceae originates from a distinct cytosolic acetyl-CoA pool, probably derived from mitochondrial citrate metabolism ().
Paper: Novel Insights into Seed Fatty Acid Synthesis and Modification Pathways from Genetic Diversity and Quantitative Trait Loci Analysis of the Brassica C Genome. Guy C. Barker, et al. Plant Physiol. 2007 Aug;144(4):1827-1842. PMC1949901, F1
Pathway figure: Current understanding of the pathways of fatty acid synthesis which are known to occur within the Brassicaceae
